Protein-protein interaction underlines genes from virus response as network-hubs
The First Contact of Human Dendritic Cells With Trypanosoma cruzi Reveals Response to Virus as an Unexplored Central Pathway. Natalia Gil-Jaramillo, et al. Front Immunol. 2021;12:638020. PMC8062726, F5

Protein-protein interaction underlines genes from virus response as network-hubs. DEGs were used as input for protein-protein interaction (PPI) analysis in STRING database. Magenta : virus response (GO:0009615); yellow : exogenous antigen processing and presentation (GO:0002479) including proteasome (hsa03050) and ubiquitination/deubiquitination (GO:0016567/GO:0016579); violet : NOD-like receptor signaling pathway (hsa04621); mint green : chemokine signaling pathway (hsa04602); shell pink : lymphocyte co-stimulation; orange : metallothioneins related to virus response; cyan : protein related to reactive oxygen species. A confidence score of 0.6 was set as a cut-off allowing co-expression, co-occurrence, and experimental as evidences. Edge lengths represent the STRING score of evidence: higher scores reflect shorter lengths.

Automatic matches of the figure's words to Homo sapiens gene names (unchecked): SP100, XRN1, MT1M, LGALS3BP, DCP1A, HELZ2, MT1E, MT1F, BST2, TRIM25, MT1X, PATL1, STAT2, TRIM21, NMI, LAP3, CCR1, CXCL11, MT2A, CD48, MT1G, PSME2, SMCHD1, IRF9, CTNNBL1, PLEK, SP110, PSME1, CXCL10, ZBP1, RTP4, IFIT2, CXCL9, CCL4, IRF7, SMAD3, OASL, IFI27, ZNFX1, PSMA3, USP18, SSB, PSMB9, GBP1, CCL3, SKI, PARP12, DMXL1, MX2, PTGS2, PSMB8, CD274, TRIM22, CMPK2, TAP1, LCP2, SOD2, GBP2, IL1B, PARP14, IFITM1, DTX3L, RNF213, CARD16, TAGAP, IL15, GBP3, MRPL17, SP140, CASP4, RBCK1, CCL2, IFITM2, IL1A, SP140L, IFITM3, CASP1, FAS, TLR3, MRPL40, IL15RA, CASP10
